Gpi1: innate immunity interactions
Curated in InnateDB. Organism: Mus musculus.

- Eed physically associates with Gpi (physical association). coimmunoprecipitation, stem cell, embryo, PMID 24457600